Organism: Homo sapiens

Complexes listed under this subunit:
1. [this subunit] x2 [PDB; PDB:4xw3]
2. HT_DM_Cluster221: TSLIG3C, TSLIG3B, TSLIG3A, [this subunit], RTRAF [Compleat; PMID 22036573]
3. tRNA Splicing Ligase Complex: TSLIG3B, [this subunit], TSLIG2, RTRAF, RTCB [CORUM, Compleat; PMID 21311021]
4. tRNA-splicing ligase complex: TSLIG3B, TSLIG1, TSLIG3A, [this subunit], TSLIG2, RTRAF, RTCB [ComplexPortal; PMID 21311021, 24870230, 14755292, 24608264]

Subunit: DDX1